A compound

Properties:
- Formula: C18H16O6
- Exact mass: 328.0947
- Mol weight: 328.31

Classification:
- Lipids > PK  Polyketides > PK12 Flavonoids > PK1214 Flavanones
- Phytochemical compounds > Flavonoids > Flavonoids > Flavanones

Name of this compound: Betagarin
KEGG compound C09479
Also called: 5,2'-Dimethoxy-6,7-methylenedioxyflavanone

Cross-references:
- CAS: 60132-69-6
- PubChem: 11670
- ChEBI: 27679
- LIPIDMAPS: LMPK12140599
- KNApSAcK: C00000942
- J-GLOBAL: J17.981G
